(Gal)2 (GalNAc)1 (LFuc)2 (Neu5Ac)1
KEGG glycan G10446

Properties
  Mass: 1129
  Composition: (Gal)2 (GalNAc)1 (LFuc)2 (Neu5Ac)1

Cross-references
  CCSD
  GlyTouCan: G53148IP
  JCGGDB: JCGG-STR015348

References
  Plancke Y et al. Structure of four acidic oligosaccharides from the jelly coat surrounding the eggs of Xenopus laevis. Eur J Biochem 231:434-9 (1995) PMID:7635155
